Aluminum
Mus musculus, Comparative Toxicogenomics Database, MeSH D000535

Aluminum results in decreased expression of mRNA:
- Ccl7, Col1a1, Gbp3, H2-T22, Ifi27l2a, Ifi35, Ifit1, Ifit3, Ifit3b, Igtp, Irf7, Isg15, Manf, Mrpl20, Oas1a, Oas1g, Oasl2, Parp10, Parp9, Psmb8, Rtp4, Shisa5, Stat1, Ube2l6, Usp18, Xaf1, Xbp1, Zbp1 (PMID 37544489)

Aluminum results in increased expression of mRNA:
- Bgn, Cald1, Cx3cl1, Ecm1, Egln3, Fdft1, Fosl1, Gchfr, Hmga1, Hmga1b, Msmo1, mt-Rnr2, Myc, Pcyt2, Prkg2, Ptgs1, Spp1, Sprr1a, Vim (PMID 37544489)
- Il4 (PMID 16630673)
- Ptgs2 (PMID 16928369)

Aluminum results in decreased expression of protein:
- Manf, Parp9, Psmb8, Stat1, Xaf1 (PMID 37544489)
- Chat (PMID 16928369)

Aluminum results in increased expression of protein:
- Egln3, Myc, Ptgs1 (PMID 37544489)
- App, Ptgs2 (PMID 16928369)

Aluminum results in decreased activity of protein:
- Ace (PMID 12008977)
- Aco2 (PMID 12470706)
- Chat (PMID 16724269)

Aluminum results in increased cleavage of protein:
- App (PMID 12039845)

Aluminum affects the folding of protein polymorphism:
- Atxn3 (PMID 17300980)

Aluminum results in increased expression of:
- Casp3 (PMID 21972528)

Interactions in context:
- Aluminum promotes the reaction [Nitroprusside results in decreased activity of ACO2 protein] (PMID 12470706)
- Acetylcysteine inhibits the reaction [[Aluminum Chloride results in increased abundance of Aluminum] which results in decreased expression of ALPL mRNA] (PMID 34547296)
- [Aluminum Chloride results in increased abundance of Aluminum] which results in decreased expression of ALPL mRNA (PMID 34547296)
- APP protein promotes the reaction [Aluminum results in decreased activity of CHAT protein] (PMID 16724269)
- Meloxicam inhibits the reaction [Aluminum results in increased expression of APP protein] (PMID 16928369)
- Vitamin E inhibits the reaction [Aluminum results in increased cleavage of APP protein] (PMID 12039845)
- Aluminum promotes the reaction [ATXN3 protein polymorphism binds to ATXN3 protein polymorphism] (PMID 17300980)
- Acetylcysteine inhibits the reaction [[Aluminum Chloride results in increased abundance of Aluminum] which results in increased expression of BAX mRNA] (PMID 34547296)
- Acetylcysteine inhibits the reaction [[Aluminum Chloride results in increased abundance of Aluminum] which results in increased expression of BAX protein] (PMID 34547296)
- [Aluminum Chloride results in increased abundance of Aluminum] which results in increased expression of BAX mRNA (PMID 34547296)
- [Aluminum Chloride results in increased abundance of Aluminum] which results in increased expression of BAX protein (PMID 34547296)
- Acetylcysteine inhibits the reaction [[Aluminum Chloride results in increased abundance of Aluminum] which results in decreased expression of BCL2 mRNA] (PMID 34547296)
- Acetylcysteine inhibits the reaction [[Aluminum Chloride results in increased abundance of Aluminum] which results in decreased expression of BCL2 protein] (PMID 34547296)
- [Aluminum Chloride results in increased abundance of Aluminum] which results in decreased expression of BCL2 mRNA (PMID 34547296)
- [Aluminum Chloride results in increased abundance of Aluminum] which results in decreased expression of BCL2 protein (PMID 34547296)
- Acetylcysteine inhibits the reaction [[Aluminum Chloride results in increased abundance of Aluminum] which results in decreased expression of BGLAP mRNA] (PMID 34547296)
- Acetylcysteine inhibits the reaction [[Aluminum Chloride results in increased abundance of Aluminum] which results in decreased expression of BGLAP protein] (PMID 34547296)
- [Aluminum Chloride results in increased abundance of Aluminum] which results in decreased expression of BGLAP mRNA (PMID 34547296)
- [Aluminum Chloride results in increased abundance of Aluminum] which results in decreased expression of BGLAP protein (PMID 34547296)
- [Aluminum Chloride results in increased abundance of Aluminum] which results in increased expression of CASP12 mRNA (PMID 29635646)
- Acetylcysteine inhibits the reaction [[Aluminum Chloride results in increased abundance of Aluminum] which results in increased cleavage of CASP3 protein] (PMID 34547296)
- Acetylcysteine inhibits the reaction [[Aluminum Chloride results in increased abundance of Aluminum] which results in increased expression of CASP3 mRNA] (PMID 34547296)
- [Aluminum Chloride results in increased abundance of Aluminum] which results in increased cleavage of CASP3 protein (PMID 34547296)
- [Aluminum Chloride results in increased abundance of Aluminum] which results in increased expression of CASP3 mRNA (PMID 34547296)
- Acetylcysteine inhibits the reaction [[Aluminum Chloride results in increased abundance of Aluminum] which results in decreased activity of CAT protein] (PMID 34547296)
- [Aluminum Chloride results in increased abundance of Aluminum] which results in decreased activity of CAT protein (PMID 34547296)
- Meloxicam inhibits the reaction [Aluminum results in decreased expression of CHAT protein] (PMID 16928369)
- Acetylcysteine inhibits the reaction [[Aluminum Chloride results in increased abundance of Aluminum] which results in decreased expression of COL1A1 mRNA] (PMID 34547296)
- [Aluminum Chloride results in increased abundance of Aluminum] which results in decreased expression of COL1A1 mRNA (PMID 34547296)
- Acetylcysteine inhibits the reaction [[Aluminum Chloride results in increased abundance of Aluminum] which results in increased expression of CYCS mRNA] (PMID 34547296)
- [Aluminum Chloride results in increased abundance of Aluminum] which results in increased expression of CYCS mRNA (PMID 34547296)
- [Aluminum co-treated with Copper] inhibits the reaction [lipopolysaccharide, Escherichia coli O111 B4 affects the localization of FOS protein] (PMID 23690655)
- [Aluminum Chloride results in increased abundance of Aluminum] which results in increased expression of GFAP protein (PMID 31363819)
- GNAQ protein results in increased susceptibility to Aluminum (PMID 15068510)
- [Aluminum co-treated with Copper] inhibits the reaction [lipopolysaccharide, Escherichia coli O111 B4 results in increased expression of IFNB1 mRNA] (PMID 23690655)
- [Aluminum co-treated with Copper] inhibits the reaction [lipopolysaccharide, Escherichia coli O111 B4 results in increased expression of IL12B mRNA] (PMID 23690655)
- [Aluminum co-treated with Copper] inhibits the reaction [lipopolysaccharide, Escherichia coli O111 B4 affects the localization of JUN protein] (PMID 23690655)
- Acetylcysteine inhibits the reaction [[Aluminum Chloride results in increased abundance of Aluminum] which results in increased expression of MAP1LC3B mRNA] (PMID 34547296)
- Acetylcysteine inhibits the reaction [[Aluminum Chloride results in increased abundance of Aluminum] which results in increased lipidation of MAP1LC3B protein] (PMID 34547296)
- [Aluminum Chloride results in increased abundance of Aluminum] which results in increased expression of MAP1LC3B mRNA (PMID 34547296)
- [Aluminum Chloride results in increased abundance of Aluminum] which results in increased lipidation of MAP1LC3B protein (PMID 34547296)
- [Aluminum co-treated with Copper] inhibits the reaction [lipopolysaccharide, Escherichia coli O111 B4 results in increased expression of NOS2 mRNA] (PMID 23690655)
- [Aluminum Chloride results in increased abundance of Aluminum] which results in decreased expression of PCNA mRNA (PMID 29635646)
- Acetylcholine inhibits the reaction [[Aluminum Chloride results in increased abundance of Aluminum] which results in increased expression of PINK1 protein] (PMID 34547296)
- Acetylcysteine inhibits the reaction [[Aluminum Chloride results in increased abundance of Aluminum] which results in increased expression of PINK1 mRNA] (PMID 34547296)
- [Aluminum Chloride results in increased abundance of Aluminum] which results in increased expression of PINK1 mRNA (PMID 34547296)
- [Aluminum Chloride results in increased abundance of Aluminum] which results in increased expression of PINK1 protein (PMID 34547296)
- Acetylcholine inhibits the reaction [[Aluminum Chloride results in increased abundance of Aluminum] which results in increased expression of PRKN protein] (PMID 34547296)
- Acetylcysteine inhibits the reaction [[Aluminum Chloride results in increased abundance of Aluminum] which results in increased expression of PRKN mRNA] (PMID 34547296)
- [Aluminum Chloride results in increased abundance of Aluminum] which results in increased expression of PRKN mRNA (PMID 34547296)
- [Aluminum Chloride results in increased abundance of Aluminum] which results in increased expression of PRKN protein (PMID 34547296)
- [Aluminum co-treated with Copper] inhibits the reaction [lipopolysaccharide, Escherichia coli O111 B4 results in increased expression of PTGS2 mRNA] (PMID 23690655)
- Meloxicam inhibits the reaction [Aluminum results in increased expression of PTGS2 mRNA] (PMID 16928369)
- Meloxicam inhibits the reaction [Aluminum results in increased expression of PTGS2 protein] (PMID 16928369)
- [Aluminum co-treated with Copper] inhibits the reaction [lipopolysaccharide, Escherichia coli O111 B4 affects the localization of RELA protein] (PMID 23690655)
- Acetylcholine inhibits the reaction [[Aluminum Chloride results in increased abundance of Aluminum] which results in decreased expression of SQSTM1 protein] (PMID 34547296)
- Acetylcysteine inhibits the reaction [[Aluminum Chloride results in increased abundance of Aluminum] which results in decreased expression of SQSTM1 mRNA] (PMID 34547296)
- [Aluminum Chloride results in increased abundance of Aluminum] which results in decreased expression of SQSTM1 mRNA (PMID 34547296)
- [Aluminum Chloride results in increased abundance of Aluminum] which results in decreased expression of SQSTM1 protein (PMID 34547296)
- [Aluminum co-treated with Copper] inhibits the reaction [lipopolysaccharide, Escherichia coli O111 B4 results in increased expression of TNF mRNA] (PMID 23690655)
- TRF protein binds to Aluminum (PMID 15149824)
- [Aluminum Chloride results in increased abundance of Aluminum] which results in decreased expression of TUBB3 protein (PMID 31363819)

Effects on cell and tissue processes:
- [Aluminum Chloride results in increased abundance of Aluminum] which results in increased apoptotic process, in Embryo, Mammalian, Telencephalon, Neural Stem Cells (PMID 31363819)
- Acetylcysteine inhibits the reaction [[Aluminum Chloride results in increased abundance of Aluminum] which results in increased autophagy of mitochondrion], in Femur, Mitochondria (PMID 34547296)
- [Aluminum Chloride results in increased abundance of Aluminum] which results in increased autophagy of mitochondrion, in Femur, Mitochondria (PMID 34547296)
- [Aluminum Chloride results in increased abundance of Aluminum] which results in decreased cell aggregation, in Embryo, Mammalian, Telencephalon, Neural Stem Cells (PMID 31363819)
- [Aluminum Chloride results in increased abundance of Aluminum] which results in decreased cell migration, in Embryo, Mammalian, Telencephalon, Neural Stem Cells (PMID 31363819)
- [Aluminum Chloride results in increased abundance of Aluminum] which affects cell quiescence, in Hippocampus, Neural Stem Cells (PMID 29635646)
- [Aluminum Chloride results in increased abundance of Aluminum] which results in decreased cellular metabolic process, in Embryo, Mammalian, Telencephalon, Neural Stem Cells, Mitochondria (PMID 31363819)
- Aluminum results in decreased cellular metabolic process, in Spermatocytes, Cells, Cultured (PMID 37544489)
- [[Aluminum Chloride results in increased abundance of Aluminum] which results in increased negative regulation of mitotic cell cycle] which affects G0 to G1 transition, in Embryo, Mammalian, Telencephalon, Neural Stem Cells (PMID 31363819)
- [[Aluminum Chloride results in increased abundance of Aluminum] which results in increased negative regulation of mitotic cell cycle] which results in decreased G2/M transition of mitotic cell cycle, in Embryo, Mammalian, Telencephalon, Neural Stem Cells (PMID 31363819)
- Aluminum affects glutathione metabolic process, in Spermatocytes, Cells, Cultured (PMID 37544489)
- [Aluminum affects glutathione metabolic process] which results in decreased abundance of Glutathione, in Spermatocytes, Cells, Cultured (PMID 37544489)
- Acetylcysteine inhibits the reaction [[[Aluminum Chloride results in increased abundance of Aluminum] which affects lipid catabolic process] which results in increased abundance of Malondialdehyde], in Femur (PMID 34547296)
- [Aluminum Chloride results in increased abundance of Aluminum] which affects lipid catabolic process, in Femur (PMID 34547296)
- [[Aluminum Chloride results in increased abundance of Aluminum] which affects lipid catabolic process] which results in increased abundance of Malondialdehyde, in Femur (PMID 34547296)
- Acetylcysteine inhibits the reaction [[Aluminum Chloride results in increased abundance of Aluminum] which results in decreased mitochondrion organization], in Femur, Mitochondria (PMID 34547296)
- [Aluminum Chloride results in increased abundance of Aluminum] which results in decreased mitochondrion organization, in Femur, Mitochondria (PMID 34547296)
- [Aluminum Chloride results in increased abundance of Aluminum] which results in increased negative regulation of mitotic cell cycle, in Embryo, Mammalian, Telencephalon, Neural Stem Cells (PMID 31363819)
- [Aluminum Chloride results in increased abundance of Aluminum] which results in decreased neurogenesis, in Hippocampus (PMID 29635646)
- [Aluminum Chloride results in increased abundance of Aluminum] which results in decreased neuron projection extension, in Embryo, Mammalian, Telencephalon, Neural Stem Cells (PMID 31363819)
- [Aluminum co-treated with Copper] inhibits the reaction [lipopolysaccharide, Escherichia coli O111 B4 results in increased positive regulation of p38MAPK cascade], in Macrophages, Cell Line (PMID 23690655)
- Acetylcysteine inhibits the reaction [[[Aluminum Chloride results in increased abundance of Aluminum] which results in increased protein lipidation] which results in increased lipidation of MAP1LC3B protein], in Femur (PMID 34547296)
- [[Aluminum Chloride results in increased abundance of Aluminum] which results in increased protein lipidation] which results in increased lipidation of MAP1LC3B protein, in Femur (PMID 34547296)
- Acetylcysteine inhibits the reaction [[[Aluminum Chloride results in increased abundance of Aluminum] which affects reactive oxygen species metabolic process] which results in increased abundance of Reactive Oxygen Species], in Femur (PMID 34547296)
- Aluminum affects reactive oxygen species metabolic process, in Spermatocytes, Cells, Cultured (PMID 37544489)
- [Aluminum affects reactive oxygen species metabolic process] which results in increased abundance of Reactive Oxygen Species, in Spermatocytes, Cells, Cultured (PMID 37544489)
- [Aluminum Chloride results in increased abundance of Aluminum] which affects reactive oxygen species metabolic process, in Femur (PMID 34547296)
- [[Aluminum Chloride results in increased abundance of Aluminum] which affects reactive oxygen species metabolic process] which results in increased abundance of Reactive Oxygen Species, in Femur (PMID 34547296)
- [Aluminum Chloride results in increased abundance of Aluminum] which affects regulation of endoplasmic reticulum stress-induced neuron intrinsic apoptotic signaling pathway, in Hippocampus (PMID 29635646)
- Acetylcysteine inhibits the reaction [[Aluminum Chloride results in increased abundance of Aluminum] which affects regulation of mitochondrial membrane potential], in Femur, Mitochondrial Membranes (PMID 34547296)
- [Aluminum Chloride results in increased abundance of Aluminum] which affects regulation of mitochondrial membrane potential, in Femur, Mitochondrial Membranes (PMID 34547296)
- Acetylcysteine inhibits the reaction [[Aluminum Chloride results in increased abundance of Aluminum] which results in increased release of cytochrome c from mitochondria], in Femur, Mitochondria (PMID 34547296)
- [Aluminum Chloride results in increased abundance of Aluminum] which results in increased release of cytochrome c from mitochondria, in Femur, Mitochondria (PMID 34547296)
- [Aluminum Hydroxide results in increased xenobiotic transport across blood-brain barrier] which results in increased abundance of Aluminum, in Cerebral Cortex (PMID 27908630)
